# ent-isokaurene,[reduced NADPH---hemoprotein reductase]:oxygen oxidoreductase
KEGG reaction R11978

## Equation
ent-2alpha-Hydroxyisokaurene + Oxygen + [Reduced NADPH---hemoprotein reductase] <=> ent-2alpha,3alpha-Dihydroxyisokaurene + H2O + [Oxidized NADPH---hemoprotein reductase]

## Compounds
H2O (C00001, H2O)
Oxygen (C00007, O2)
[Reduced NADPH---hemoprotein reductase] (C03024)
[Oxidized NADPH---hemoprotein reductase] (C03161)
ent-2alpha-Hydroxyisokaurene (C20146, C20H32O)
ent-2alpha,3alpha-Dihydroxyisokaurene (C21831, C20H32O2)

## Substrate-product pairs
ent-2alpha-Hydroxyisokaurene / ent-2alpha,3alpha-Dihydroxyisokaurene (RC01993)

## Pathways
Diterpenoid biosynthesis (map00904)
Biosynthesis of secondary metabolites (map01110)

## Enzymes
ent-isokaurene C2/C3-hydroxylase (EC 1.14.14.76)

## Orthologs
ent-isokaurene hydroxylase (CYP71Z6, K16083)

## Comment
the second step of two-step reaction (see R12058, R09861+R11978)
